Pathway figure: Methanogenesis pathway framework
Paper: Genome-Scale Metabolic Modeling of Archaea Lends Insight into Diversity of Metabolic Function. ShengShee Thor, et al. Archaea. 2017;2017:9763848. PMC5241448, F3

Caption: Methanogenesis pathway framework. (a) The basic structure of methanogenesis showing where the major growth substrates across all methanogens enter the pathway. The simplest methanogens are only capable of growing on CO2/H2 and/or formate while the most complex methanogens are also capable of methylotrophic and acetotrophic growth. H4S/MPT stands for tetrahydrosarcinapterin (H4SPT) and tetrahydromethanopterin (H4MPT). The former is found exclusively in Methanosarcinales whereas the latter is found in all other methanogens. (b) The hypothesized methanogenesis pathways for M. hungatei (iMhu428) []. Although it cannot use acetate as an energy source, the pathway to take up acetate is still present to shuttle it into gluconeogenesis. (c) The hypothesized methanogenesis pathway for M. acetivorans (iST807) []. The conventional CO2 reduction pathway is only run in reverse as this methanogen cannot metabolize CO2. (d) The hypothesized methanogenesis pathway for M. barkeri (iAF692) [] which bears great resemblance to that of M. acetivorans. The major differences between the two organisms' methanogenesis pathways lie in the electron transport chain (ETC). The specific pathways for each methanogen follow the same topological structure as the general methanogenesis illustration. Red circles are metabolites while green diamonds signify enzymatic reactions of the pathway.
